# tyrosine-protein phosphatase-like protein OCA2
KEGG ortholog K18044
Symbol: OCA2

Functional classification:
* KEGG Orthology (KO) > Brite Hierarchies > Protein families: metabolism > Protein phosphatases and associated proteins
* Protein phosphatases and associated proteins > Protein tyrosine phosphatases (PTPs) > Class I PTPs (Dual specificity phosphatases) > Atypical DSPs

Genes in model organisms:
* Saccharomyces cerevisiae (budding yeast): OCA2

Cross-references:
* COG: COG2365

References:
* Roma-Mateo C et al. Phylogenetic and genetic linkage between novel atypical dual-specificity phosphatases from non-metazoan organisms. Mol Genet Genomics 285:341-54 (2011) doi:10.1007/s00438-011-0611-6
